Pathway figure: Schematic of the proposed mechanism of MIR506 induction of autophagy-related cell death in PDAC cells through the STAT3 signaling pathway
Paper: MIR506 induces autophagy-related cell death in pancreatic cancer cells by targeting the STAT3 pathway. Longhao Sun, et al. Autophagy. 2017;13(4):703-714. PMC5388243, Figure 7
Automatic matches of the figure's words to Homo sapiens gene names (unchecked): MIR506, STAT3, BECN1, BCL2
